samhd1 (ZFIN:ZDB-GENE-090313-386)
Organism: Danio rerio
Type: Gene Ontology causal activity model

Annotated activities:
- samhd1a acts causally upstream of or within regulation of innate immune response [mutant phenotype: PMID 25672750]